agarose degradation locus of Colwellia echini A3 (PUL0459)

Experimentally studied polysaccharide utilization locus (dbCAN-PUL).
Substrate: agarose
Direction: degradation
Organism: Colwellia echini A3
Genome: NZ_PJAI02000001.1, 312861-400633
Loci: CWS31_RS01305-CWS31_RS01540
Evidence: RNA-Seq, analysis of reaction products, enzyme activity assay, thin layer chromatography, liquid chromatography, mass spectrometry
PMID: 31915221+33811026
CAZyme families: GH117|GH117,GH2,GH29,GH50,GH86,GH96
Paper: A Multifunctional Polysaccharide Utilization Gene Cluster in Colwellia echini Encodes Enzymes for the Complete Degradation of kappa-Carrageenan, iota-Carrageenan, and Hybrid beta/kappa-Carrageenan. 31915221, mSphere. 2020 Jan 8;5(1):e00792-19. doi: 10.1128/mSphere.00792-19.

Algal cell wall polysaccharides constitute a large fraction in the biomass of marine primary producers and are thus important in nutrient transfer between trophic levels in the marine ecosystem. In order for this transfer to take place, polysaccharides must be degraded into smaller mono- and disaccharide units, which are subsequently metabolized, and key components in this degradation are bacterial enzymes. The marine bacterium Colwellia echini A3(T) is a potent enzyme producer since it completely hydrolyzes agar and kappa-carrageenan. Here, we report that the genome of C. echini A3(T) harbors two large gene clusters for the degradation of carrageenan and agar, respectively. Phylogenetical and functional studies combined with transcriptomics and in silico structural modeling revealed that the carrageenolytic cluster encodes furcellaranases, a new class of glycoside hydrolase family 16 (GH16) enzymes that are key enzymes for hydrolysis of furcellaran, a hybrid carrageenan containing both beta- and kappa-carrageenan motifs. We show that furcellaranases degrade furcellaran into neocarratetraose-43-O-monosulfate [DA-(alpha1,3)-G4S-(beta1,4)-DA-(alpha1,3)-G], and we propose a molecular model of furcellaranases and compare the active site architectures of furcellaranases, kappa-carrageenases, beta-agarases, and beta-porphyranases. Furthermore, C. echini A3(T) was shown to encode kappa-carrageenases, iota-carrageenases, and members of a new class of enzymes, active only on hybrid beta/kappa-carrageenan tetrasaccharides. On the basis of our genomic, transcriptomic, and functional analyses of the carrageenolytic enzyme repertoire, we propose a new model for how C. echini A3(T) degrades complex sulfated marine polysaccharides such as furcellaran, kappa-carrageenan, and iota-carrageenan.IMPORTANCE Here, we report that a recently described bacterium, Colwellia echini, harbors a large number of enzymes enabling the bacterium to grow on kappa-carrageenan and agar. The genes are organized in two clusters that encode enzymes for the total degradation of kappa-carrageenan and agar, respectively. As the first, we report on the structure/function relationship of a new class of enzymes that hydrolyze furcellaran, a partially sulfated beta/kappa-carrageenan. Using an in silico model, we hypothesize a molecular structure of furcellaranases and compare structural features and active site architectures of furcellaranases with those of other GH16 polysaccharide hydrolases, such as kappa-carrageenases, beta-agarases, and beta-porphyranases. Furthermore, we describe a new class of enzymes distantly related to GH42 and GH160 beta-galactosidases and show that this new class of enzymes is active only on hybrid beta/kappa-carrageenan oligosaccharides. Finally, we propose a new model for how the carrageenolytic enzyme repertoire enables C. echini to metabolize beta/kappa-, kappa-, and iota-carrageenan.

Genes in order:

CWS31_RS01305, 312864-315437 (+): CAZyme, GH2
CWS31_RS01310, 315526-317088 (+): transporter, TC 2.A.21.3.2
CWS31_RS01315, 317317-319605 (+): VCBS repeat-containing protein
CWS31_RS01320 (fdhD), 319786-320526 (+): formate dehydrogenase accessory sulfurtransferase FdhD
CWS31_RS01325, 320826-323114 (+): transporter, TC 3.D.1.9.2
CWS31_RS01330, 323190-323867 (+): HAD-IA family hydrolase
CWS31_RS01335, 324568-328530 (+): CAZyme, GH96
CWS31_RS01340, 329138-332644 (+): CAZyme, GH96
CWS31_RS01345, 332792-333865 (-): 6-bladed beta-propeller
CWS31_RS01350, 334001-334762 (-): phytanoyl-CoA dioxygenase family protein
CWS31_RS01355, 335029-336648 (-): transporter, TC 2.A.1.1.55
CWS31_RS01360, 337192-339561 (+): CAZyme, GH50
CWS31_RS01365, 339551-341875 (+): CAZyme, GH50
CWS31_RS01370, 341994-343706 (+): sulfatase-like hydrolase/transferase
CWS31_RS01380, 346645-348210 (+): CAZyme, GH29
CWS31_RS01385, 348552-348662 (+): hypothetical protein
CWS31_RS01390, 348663-349949 (-): signal transduction protein, SBP_bac_1
CWS31_RS01395, 350261-351031 (-): transcription factor, TrmB
CWS31_RS01400, 351546-352658 (+): mandelate racemase/muconate lactonizing enzyme family protein
CWS31_RS01405, 352671-353693 (+): alcohol dehydrogenase catalytic domain-containing protein
CWS31_RS01410, 353742-354506 (+): 2,5-didehydro-3-deoxy-L-galactonate 5-reductase
CWS31_RS01415 (aldA), 354513-355976 (+): aldehyde dehydrogenase
CWS31_RS01420, 356259-360656 (+): VCBS repeat-containing protein
CWS31_RS01430, 361279-362823 (+): sulfatase-like hydrolase/transferase
CWS31_RS01435, 363070-364467 (-): sulfatase-like hydrolase/transferase
CWS31_RS01440, 364563-365990 (-): sulfatase-like hydrolase/transferase
CWS31_RS01445, 366078-366773 (-): SDR family NAD(P)-dependent oxidoreductase
CWS31_RS01450, 367012-367752 (-): SapC family protein
CWS31_RS01455, 367769-369322 (-): tryptophan 7-halogenase
CWS31_RS01460, 369450-372224 (-): transporter, TC 1.B.14.12.1
CWS31_RS01465, 372804-373925 (-): SMP-30/gluconolactonase/LRE family protein
CWS31_RS01475, 375387-377753 (-): CAZyme, GH50
CWS31_RS01480, 378226-381903 (+): transporter, TC 1.B.14.12.2
CWS31_RS01485, 381968-384112 (+): hypothetical protein
CWS31_RS01490, 384574-386124 (+): tryptophan 7-halogenase
CWS31_RS01495, 386157-386876 (+): SapC family protein
CWS31_RS01500, 387091-389538 (-): CAZyme, GH86
CWS31_RS01505, 389783-390202 (-): heme-binding protein
CWS31_RS01510, 390205-391182 (-): transporter, TC 3.A.1.2.15
CWS31_RS01515, 391210-392226 (-): transporter, TC 3.A.1.2.14
CWS31_RS01520, 392261-393772 (-): transporter, TC 3.A.1.2.23
CWS31_RS01525, 393843-394802 (-): transporter, TC 3.A.1.2.25
CWS31_RS01530, 394993-398085 (-): VCBS repeat-containing protein
CWS31_RS01535, 398426-399367 (+): signal transduction protein, PfkB
CWS31_RS01540, 399548-400633 (+): CAZyme, GH117 + GH117